Caption: Transcriptomic reconfiguration of pathways involved in energy metabolism in response to O2 deficiency. Through a comparative analysis between two genotypes of Prunus rootstocks, the hypoxia-tolerant ‘Mariana 2624’ (‘M26′) and the hypoxia-sensitive ‘Mazzard F12/1’ (‘F12′), the changes in the transcript levels of genes belonging to the routes typically related to energy metabolism (starch/sucrose, glycolysis/gluconeogenesis and lactic/ethanolic fermentations) and that are expressed in a contrasting way between the genotypes are described. Along with these routes, their connections to TCA cycle, GABA shunt and the GS/GOGAT cycle are presented. The differential transcript levels of the genes of the last two pathways show clear differences that point to the favoring of one or another metabolic pathway in a genotype-dependent manner. In addition, the steps where the regeneration of NAD+, consumption of excess H+ (regulation of cytoplasmic pH) and assimilation of NH4+ take place are shown. The data included in this re-analysis were obtained through a de novo approach via RNAseq data retrieved from NCBI BioProjects PRJNA215360 and PRJNA215068 [], corresponding to P. cerasifera × P. munsoniana ‘Mariana 2624’ and P. avium ‘Mazzard F12/1’, respectively. Quality control of the libraries was performed with FastQC and the AfterQC tool []. Consecutively, all libraries were merged into one unique file to perform a de novo assembly with Trinity []. The resulting fasta file was depurated to obtain unigenes using Transdecoder with the pFam database [] and CD-HIT-EST [,]. This output was used as a reference to perform an alignment using Hisat2 []. Transcript assembly was performed through StringTie []. DEGs were obtained using EdgeR from Bioconductor []. Genes with adjusted p-value < 0.05 and LogFC > 2 & < −2 were used for further analysis. The annotation was performed using GO FEAT [] and KEGG []. DEGs included in this figure are indicated with their homolog loci from P. persica: SuSy—(1) Prupe.7G192300.4; (2) Prupe.8G264300.1; (3) Prupe.1G131700.1; (4) Prupe.7G192300.1. Invertase—(1) Prupe.2G277900.1; (2) Prupe.2G277900.1; (3) Prupe.6G122600.1; (4) Prupe.6G122600.2; (5) Prupe.1G111800.1. Hexokinase 3—(1) Prupe.1G366000. SnRK1,1—(1) Prupe.3G262900.1. Phosphoglucomutase—(1) Prupe.2G286900.1; (2) Prupe.1G330700.1. PEPCK (ATP)—(1) Prupe.6G211000.1; (2) Prupe.1G541200.7. PEPCK (GTP)—(1) Prupe.1G541200.4; (2) Prupe.6G210900.1; (3) Prupe.6G211000.1; (4) Prupe.1G541200.7; (5) Prupe.4G166400.4. DHLTA—(1) Prupe.1G309100.1; (2) Prupe.8G056000.1. Glutamate synthase—(1) Prupe.2G311700.2. Glutamine syntethase—(1) Prupe.1G148700.1; (2) Prupe.3G166500.3; (3) Prupe.1G346600.1; (4) Prupe.5G236300.1; (5) Prupe.3G166500.2. GDH—(1) Prupe.7G004100.1; (2) Prupe.2G269800.1. GAD—(1) Prupe.1G339900.1; (2) Prupe.7G252300.1. For more detailed results of the transcriptional patterns of LDH, PDC and ADH (Quantitative Reverse Transcription (qRT)-PCR) and alanine levels (HPLC-DAD) inserted in this figure, refer to [,].
Paper: Keep Calm and Survive: Adaptation Strategies to Energy Crisis in Fruit Trees under Root Hypoxia. Ariel Salvatierra, et al. Plants (Basel). 2020 Sep;9(9):1108. PMC7570223, F1
Pathway figure: Transcriptomic reconfiguration of pathways involved in energy metabolism in response to O2 deficiency
